SGTB (small glutamine-rich tetratricopeptide repeat (TPR)-containing, beta)
Signalling relations curated in SPIKE. Organism: Homo sapiens.

Interacts with: PPIB (IP) [PMID 16713569]; EFEMP2 (IP) [PMID 16189514, 16713569]; RBM10 (IP) [PMID 16713569]; RAI2 (IP) [PMID 16189514, 16713569]